A drug

Efficacy
- Skeletal muscle relaxant

Targets
- SNAP25

Pathways of the targets
- Synaptic vesicle cycle (hsa04721)

Class
- Musculo-skeletal system agent
- DG02029  Muscle relaxant
- DG01696  Peripherally-acting muscle relaxant
- DG03117  Nondepolarizing neuromuscular blocking agent

This drug is LetibotulinumtoxinA (USAN).
KEGG drug D10949
Also called: LetibotulinumtoxinA-wlbg; Letybo (TN); Botulax (TN)

Classification
- Anatomical Therapeutic Chemical (ATC) classification > M MUSCULO-SKELETAL SYSTEM > M03 MUSCLE RELAXANTS > M03A MUSCLE RELAXANTS, PERIPHERALLY ACTING AGENTS > M03AX Other muscle relaxants, peripherally acting agents > M03AX01 Botulinum toxin
- USP drug classification > Dermatological Agents > Dermatological Agents, Other > Dermatological Agents, Miscellaneous > Letibotulinumtoxin A
- Drug groups > Musculo-skeletal system agent > DG02029  Muscle relaxant > DG01696  Peripherally-acting muscle relaxant > DG03117  Nondepolarizing neuromuscular blocking agent > DG00772  Botulinum toxin
- Target-based classification of drugs > Not elsewhere classified > Organismal systems > Nervous system > SNAP25
- New drug approvals in the USA [br08319.html] > New molecular entities and new therapeutic biological products
- New drug approvals in the USA, Europe and Japan [br08328.html] > Approval dates by FDA, EMA and PMDA

Comment
- Treatment of glabellar lines
- ATC code: M03AX01
- Chemical structure group: DG00772
- Product (DG00772): D00783<JP/US> D02735<US> D11405<US> D08957<US> D10012<JP/US> D10949<US>

Cross-references
- CAS: 1800016-51-6
- PubChem: 342581801
- » Japanese version   » Back
